Neuropeptide W-30
Type: small molecule
Organism: Homo sapiens
Identifier: CHEBI:80256

Targets:
- Neuropeptide W-30 (small molecule) up-regulates the activity of NPBWR1 by chemical activation. PMID 31160049